Complex: Rho-associated protein kinase 1
Organism: Homo sapiens
Source: CORUM
Cell line: in vitro system with human protein
Purification: x-ray crystallography
Reference: PMID 16249185
The two N-terminal regions of ROCK1 interact to form a dimerization domain linking two kinase domains together. ROCK1 exists in an inactive state. This inhibition is reversed by binding to the GTPase RhoA.
Synonyms: ROCK1 homodimer
Functions: protein kinase activity; ATP binding; actin cytoskeleton organization; GTPase binding
Disease: ROCK1 is a promising drug target in the treatment of vascular diseases and neurological disorders (PMID: 16531242).
Drugs: The isoquinoline derivative fasudil binds to ROCK1 and ROCK2 kinase domain and the bound inhibitor significantly alters the conformation of the kinases (PMID: 16531242). Belumosudil is a small molecule ROCK kinase inhibitor, with 200-fold higher selectivity toward ROCK2 compared with ROCK1 (PMID: 24466563). The Rock inhibitor ripasudil was developed for the treatment of glaucoma and ocular hypertension (PMID: 23831221). Ripasudil (K-115) inhibits ROCK2 with higher affinity than ROCK1 (PMID: 24502505). Netarsudil exhibited significant inhibitory activity against ROCK1 and ROCK2 (PMID: 33516765).

Subunits (1):
- ROCK1 (Rho associated coiled-coil containing protein kinase 1): Rho-associated protein kinase 1; 2 copies
